Automatic matches of the figure's words to Homo sapiens gene names (unchecked): TLR2, TLR6, TLR5, MYD88, TLR8, TLR9

Caption: FSL-1 protects against radiation-induced damage through the TLR signaling pathway. FSL-1 given prior to radiation exposure activates the TLR2/6 receptor pathway through Myd88-dependent signaling, thereby enabling controlled pro-inflammatory cytokines and interferon signaling mediated by NF-κB. Conversely, PAMP and DAMP released extracellular and intracellular activate alternate pathways that promote the dysregulation of inflammatory signaling, resulting in cell death and fibrosis
Paper: FSL-1 Pre-Administration Protects Radiation-Induced Hematopoietic Organs Through the Modulation of the TLR Signaling Pathway. Venkateshwara Rao Dronamraju, et al. Int J Mol Sci. 2025 Jun;26(11). PMC12154233, F5
Pathway figure: FSL-1 protects against radiation-induced damage through the TLR signaling pathway
